alpha-naphthyl thiourea
Rattus norvegicus, Comparative Toxicogenomics Database, MeSH C005277

Alpha-naphthyl thiourea results in increased expression of mRNA:
- Egfr, Fgf7, Fgfr2, Tgfb1 (PMID 10755703)
- Vegfa (PMID 30974023)

Alpha-naphthyl thiourea results in decreased expression of mRNA:
- Nos3 (PMID 30974023)

Alpha-naphthyl thiourea results in decreased expression of protein:
- Nos3 (PMID 30974023)

Alpha-naphthyl thiourea results in increased expression of protein:
- Vegfa (PMID 30974023)

Interactions in context:
- chrysin inhibits the reaction [alpha-naphthyl thiourea results in decreased expression of NOS3 mRNA] (PMID 30974023)
- Sildenafil Citrate inhibits the reaction [alpha-naphthyl thiourea results in decreased expression of NOS3 mRNA] (PMID 30974023)
- Sildenafil Citrate inhibits the reaction [alpha-naphthyl thiourea results in decreased expression of NOS3 protein] (PMID 30974023)
- chrysin inhibits the reaction [alpha-naphthyl thiourea results in increased expression of VEGFA mRNA] (PMID 30974023)
- Sildenafil Citrate inhibits the reaction [alpha-naphthyl thiourea results in increased expression of VEGFA mRNA] (PMID 30974023)
- Sildenafil Citrate inhibits the reaction [alpha-naphthyl thiourea results in increased expression of VEGFA protein] (PMID 30974023)

Effects on cell and tissue processes:
- alpha-naphthyl thiourea results in decreased glutathione biosynthetic process, in Lung (PMID 30974023)
- alpha-naphthyl thiourea results in decreased glutathione biosynthetic process, in Heart Ventricles (PMID 30974023)
- chrysin inhibits the reaction [alpha-naphthyl thiourea results in decreased glutathione biosynthetic process], in Lung (PMID 30974023)
- chrysin inhibits the reaction [alpha-naphthyl thiourea results in decreased glutathione biosynthetic process], in Heart Ventricles (PMID 30974023)
- Sildenafil Citrate inhibits the reaction [alpha-naphthyl thiourea results in decreased glutathione biosynthetic process], in Lung (PMID 30974023)
- Sildenafil Citrate inhibits the reaction [alpha-naphthyl thiourea results in decreased glutathione biosynthetic process], in Heart Ventricles (PMID 30974023)
- alpha-naphthyl thiourea results in increased leukocyte migration involved in inflammatory response, in Lung (PMID 30974023)
- alpha-naphthyl thiourea results in increased leukocyte migration involved in inflammatory response, in Pulmonary Artery (PMID 30974023)
- alpha-naphthyl thiourea results in increased leukocyte migration involved in inflammatory response, in Heart Ventricles (PMID 30974023)
- alpha-naphthyl thiourea results in increased leukocyte migration involved in inflammatory response, in Liver (PMID 30974023)
- chrysin inhibits the reaction [alpha-naphthyl thiourea results in increased leukocyte migration involved in inflammatory response], in Lung (PMID 30974023)
- chrysin inhibits the reaction [alpha-naphthyl thiourea results in increased leukocyte migration involved in inflammatory response], in Pulmonary Artery (PMID 30974023)
- chrysin inhibits the reaction [alpha-naphthyl thiourea results in increased leukocyte migration involved in inflammatory response], in Heart Ventricles (PMID 30974023)
- chrysin inhibits the reaction [alpha-naphthyl thiourea results in increased leukocyte migration involved in inflammatory response], in Liver (PMID 30974023)
- Sildenafil Citrate inhibits the reaction [alpha-naphthyl thiourea results in increased leukocyte migration involved in inflammatory response], in Lung (PMID 30974023)
- Sildenafil Citrate inhibits the reaction [alpha-naphthyl thiourea results in increased leukocyte migration involved in inflammatory response], in Pulmonary Artery (PMID 30974023)
- Sildenafil Citrate inhibits the reaction [alpha-naphthyl thiourea results in increased leukocyte migration involved in inflammatory response], in Heart Ventricles (PMID 30974023)
- Sildenafil Citrate inhibits the reaction [alpha-naphthyl thiourea results in increased leukocyte migration involved in inflammatory response], in Liver (PMID 30974023)
- alpha-naphthyl thiourea results in increased lipid catabolic process, in Lung (PMID 30974023)
- alpha-naphthyl thiourea results in increased lipid catabolic process, in Heart Ventricles (PMID 30974023)
- [alpha-naphthyl thiourea results in increased lipid catabolic process] which results in increased abundance of Malondialdehyde, in Lung (PMID 30974023)
- [alpha-naphthyl thiourea results in increased lipid catabolic process] which results in increased abundance of Malondialdehyde, in Heart Ventricles (PMID 30974023)
- chrysin inhibits the reaction [[alpha-naphthyl thiourea results in increased lipid catabolic process] which results in increased abundance of Malondialdehyde], in Lung (PMID 30974023)
- chrysin inhibits the reaction [[alpha-naphthyl thiourea results in increased lipid catabolic process] which results in increased abundance of Malondialdehyde], in Heart Ventricles (PMID 30974023)
- Sildenafil Citrate inhibits the reaction [[alpha-naphthyl thiourea results in increased lipid catabolic process] which results in increased abundance of Malondialdehyde], in Lung (PMID 30974023)
- Sildenafil Citrate inhibits the reaction [[alpha-naphthyl thiourea results in increased lipid catabolic process] which results in increased abundance of Malondialdehyde], in Heart Ventricles (PMID 30974023)
- alpha-naphthyl thiourea results in increased nitric oxide biosynthetic process, in Lung (PMID 30974023)
- alpha-naphthyl thiourea results in increased nitric oxide biosynthetic process, in Heart Ventricles (PMID 30974023)
- chrysin inhibits the reaction [alpha-naphthyl thiourea results in increased nitric oxide biosynthetic process], in Lung (PMID 30974023)
- chrysin inhibits the reaction [alpha-naphthyl thiourea results in increased nitric oxide biosynthetic process], in Heart Ventricles (PMID 30974023)
- Sildenafil Citrate inhibits the reaction [alpha-naphthyl thiourea results in increased nitric oxide biosynthetic process], in Lung (PMID 30974023)
- Sildenafil Citrate inhibits the reaction [alpha-naphthyl thiourea results in increased nitric oxide biosynthetic process], in Heart Ventricles (PMID 30974023)
- alpha-naphthyl thiourea results in decreased respiratory system process, in Lung (PMID 30974023)
- chrysin inhibits the reaction [alpha-naphthyl thiourea results in decreased respiratory system process], in Lung (PMID 30974023)
- Sildenafil Citrate inhibits the reaction [alpha-naphthyl thiourea results in decreased respiratory system process], in Lung (PMID 30974023)
